Possible Homo sapiens genes, matched automatically to the figure's text: EGF, BCR, EGFR, CCL2, CXCL8, CCND1, LTBR, RELB, BCL2, CXCR4

Caption: Schematic representation of the inflammatory signaling mechanisms underlying cancer development mediated by the NF-kB signaling pathway. The canonical pathway involves the activation of signaling pathways by pro-inflammatory cytokine receptors (TNFR, IL-1R, TLR), antigen receptors (BCR), and growth factors (EGFR family). These receptors have the ability to trigger the IKK complex, composed of IKKα, IKKβ, and IKKγ (NF-κB, a master regulator (NEMO)). This complex phosphorylates and promotes ubiquitination of IκB, leading to its destruction by the proteasome. After translocation into the nucleus, p65 (RelA)/p50 dimers initiate target gene expression. The cytosolic RelB/p100 complex is inactive, but there is no IκB in the non-canonical pathway. Signals from CD40L, LTβR, and BAFFR trigger activation of NIK. These signals phosphorylate the IKKα/IKKα homodimer, subsequently translocating the phosphate group to p100 C-terminal residues, where it is ubiquitinated and proteasome-transformed to p52. Translocation of RelB/p52 to the nuclear level and increased expression of the target gene constitute the primary endpoints. Both the canonical and non-canonical NF-kB pathways have been identified as intracellular signaling pathways responsible for inflammation-mediated tumors. Abbreviations: BAFF, B-cell activating factor; BCL-2, B-cell lymphoma 2; BCL-XL, B-cell lymphoma-extra-large; BCR, B-cell receptor; CD40, cluster of differentiation 40; COX-2, cyclooxygenase-2; EGFR, epidermal growth factor receptor; IKK, IκB kinase; IL-1, interleukin-1; IL-6, interleukin-6; IL-8, interleukin-8; IκB, inhibitor of NF-κB; LPS, lipopolysaccharide; LTβR, lymphotoxin beta receptor; MMP, Matrix metalloproteinase; NIK, NF-κB-inducing kinase; NOS, nitric oxide synthase; P, phosphate group; RANKL, receptor activator of nuclear factor κ-B ligand; TLR, Toll-like receptor TNF, tumor necrosis factor; TRAF, TNF receptor-associated factor; Ub, ubiquitin moieties
Paper: Targeting inflammation in cancer therapy: from mechanistic insights to emerging therapeutic approaches. Saad Bakrim, et al. J Transl Med. 2025;23(NA). PMC12107871, F1
Pathway figure: Inflammatory signaling mechanisms underlying cancer development mediated by the NF-kB signaling pathway
